A KEGG ortholog group

Functional classification
- KEGG Orthology (KO) > Brite Hierarchies > Protein families: genetic information processing > Translation factors
- Translation factors > Eukaryotic type > Elongation factors

The ortholog described above: elongation factor 3
KEGG ortholog K03235
Symbol: EF3, TEF3

Genes in model organisms
- Saccharomyces cerevisiae (budding yeast): YEF3, HEF3, NEW1
- Schizosaccharomyces pombe (fission yeast): tef3, elf1

Cross-references
- GO: 0003746

References
- Triana-Alonso FJ et al. The elongation factor 3 unique in higher fungi and essential for protein biosynthesis is an E site factor. J Biol Chem 270:20473-8 (1995) PMID:7657623
